Operon: ldtB
Species: Escherichia coli K-12 MG1655
Database: RegulonDB 14.5
Location: 854824-855744, reverse strand
Promoter sequences: the transcription start is the capital letter

Genes in order:
1. ldtB (b0819): L,D-transpeptidase LdtB

Transcription units:
- ldtB, from promoter ldtBp, start -42 from ldtB, sequence acacatctgatttcactgtgagctggaatgaacttataatgcgcttccaatactctaataTtctcaacccaatggcctgcc; activated by CRP-cyclic-AMP, Rob; repressed by CRP-cyclic-AMP. Weak evidence.
